iECABU_c1320: genome-scale metabolic model of Escherichia coli ABU 83972
A model in the BiGG Models knowledgebase.

The model has 2731 reactions, 1942 metabolites and 1319 genes. Metabolites by compartment: cytosol 1082, periplasm 475, extracellular space 385.

Subsystems (reactions, genes):
- Extracellular exchange: 384, 0
- Transport, Inner Membrane: 326, 231
- Transport, Outer Membrane Porin: 271, 6
- Glycerophospholipid Metabolism: 246, 24
- Cofactor and Prosthetic Group Biosynthesis: 228, 180
- Alternate Carbon Metabolism: 173, 151
- Nucleotide Salvage Pathway: 140, 77
- Cell Envelope Biosynthesis: 134, 53
- Inorganic Ion Transport and Metabolism: 121, 85
- Lipopolysaccharide Biosynthesis / Recycling: 56, 43
- Membrane Lipid Metabolism: 52, 15
- Oxidative Phosphorylation: 49, 89
- Transport, Outer Membrane: 47, 25
- Arginine and Proline Metabolism: 41, 39
- Murein Recycling: 37, 28
- Unassigned: 27, 33
- Purine and Pyrimidine Biosynthesis: 26, 22
- Tyrosine, Tryptophan, and Phenylalanine Metabolism: 23, 24
- tRNA Charging: 22, 23
- Glycolysis/Gluconeogenesis: 22, 32
- Transport Outer Membrane Porin: 20, 5
- Threonine and Lysine Metabolism: 19, 19
- Reactions with no subsystem: 17, 26
- Valine, Leucine, and Isoleucine Metabolism: 16, 15
- Murein Biosynthesis: 15, 10
- Transport: 15, 14
- Citric Acid Cycle: 14, 21
- Methionine Metabolism: 14, 13
- Cysteine Metabolism: 14, 25
- Glycine and Serine Metabolism: 14, 14
- Pentose Phosphate Pathway: 12, 13
- Pyruvate Metabolism: 11, 27
- Alanine and Aspartate Metabolism: 10, 13
- Histidine Metabolism: 10, 9
- Transport Inner Membrane: 10, 7
- Methylglyoxal Metabolism: 9, 8
- Nitrogen Metabolism: 9, 14
- Folate Metabolism: 9, 10
- Anaplerotic Reactions: 8, 10
- Lipopolysaccharide Biosynthesis,  Recycling: 8, 4
- Intracellular demand: 7, 0
- Transport; Inner Membrane: 7, 1
- Glutamate Metabolism: 6, 9
- Biomass and maintenance functions: 4, 1
- Glyoxylate Metabolism: 4, 4
- Exchange: 3, 3
- Alternate Carbon source: 3, 5
- Lysine Metabolism: 3, 3
- iron metabolism: 2, 2
- penicillin breakdown: 2, 4
- Lipopolysaccharide Biosynthesis Recycling: 2, 6
- Transport Outer Membrane: 1, 5
- Histidine metabolism: 1, 0
- Translation: 1, 1
- siderophore biosynthesis: 1, 1
- purine metabolism: 1, 1
- Tranpsort, Inner Membrane: 1, 1
- Tryptophan metabolism: 1, 1
- Benzoate degradation: 1, 1
- Aromatic Acid Breakdown: 1, 4

Biomass reaction E. coli biomass objective function (iJO1366) - WT - with 53.95 GAM estimate: 0.000223 10-Formyltetrahydrofolate [cytosol] + 0.000223 2-Demethylmenaquinol 8 [cytosol] + 2.5e-05 [2Fe-2S] iron-sulfur cluster [cytosol] + 0.000248 [4Fe-4S] iron-sulfur cluster [cytosol] + 0.000223 5-Methyltetrahydrofolate [cytosol] + 0.000279 Acetyl-CoA [cytosol] + 0.000223 Adenosylcobalamin [cytosol] + 0.499149 L-Alanine [cytosol] + 0.000223 S-Adenosyl-L-methionine [cytosol] + 0.28742 L-Arginine [cytosol] + 0.234232 L-Asparagine [cytosol] + 0.234232 L-Aspartate [cytosol] + 54.12 ATP [cytosol] + 0.000116 Bis-molybdopterin guanine dinucleotide [cytosol] + 2e-06 Biotin [cytosol] + 0.004952 Calcium [cytosol] + 0.000223 Chorismate [cytosol] + 0.004952 Chloride [cytosol] + 0.002944 Cardiolipin (tetrahexadecanoyl, n-C16:0) [periplasm] + 0.00229 Cardiolipin (tetrahexadec-9-enoyl, n-C16:1) [periplasm] + 0.00118 Cardiolipin (tetraoctadec-11-enoyl, n-C18:1) [periplasm] + 0.000168 Coenzyme A [cytosol] + 2.4e-05 Co2+ [cytosol] + 0.008151 Core oligosaccharide lipid A [extracellular space] + 0.129799 CTP [cytosol] + 0.000674 Copper [cytosol] + 0.088988 L-Cysteine [cytosol] + 0.024805 DATP [cytosol] + 0.025612 DCTP [cytosol] + 0.025612 DGTP [cytosol] + 0.024805 DTTP [cytosol] + 0.000223 Enterochelin [cytosol] + 0.000223 Flavin adenine dinucleotide oxidized [cytosol] + 0.006388 Fe2+ [cytosol] + 0.007428 Iron (Fe3+) [cytosol] + 0.255712 L-Glutamine [cytosol] + 0.255712 L-Glutamate [cytosol] + 0.595297 Glycine [cytosol] + 0.154187 Glycogen [cytosol] + 0.000223 Reduced glutathione [cytosol] + 0.209121 GTP [cytosol] + 48.7529 H2O [cytosol] + 0.000223 Heme O [cytosol] + 0.092056 L-Histidine [cytosol] + 0.282306 L-Isoleucine [cytosol] + 0.18569 Potassium [cytosol] + 0.437778 L-Leucine [cytosol] + 3e-06 Lipoate (protein bound) [cytosol] + 0.333448 L-Lysine [cytosol] + 3.1e-05 Malonyl CoA [cytosol] + 0.149336 L-Methionine [cytosol] + 0.008253 Magnesium [cytosol] + 0.000223 5,10-Methylenetetrahydrofolate [cytosol] + 0.000658 Manganese [cytosol] + 7e-06 Molybdate [cytosol] + 7e-06 Molybdopterin cytosine dinucleotide [cytosol] + 7e-06 Molybdopterin guanine dinucleotide [cytosol] + 0.000223 Menaquinol 8 [cytosol] + 0.001345 Two linked disacharide tripeptide murein units (uncrosslinked, middle of chain) [periplasm] + 0.000605 Two disacharide linked murein units, tripeptide crosslinked tetrapeptide (A2pm->D-ala) (middle of chain) [periplasm] + 0.005381 Two linked disacharide tetrapeptide murein units (uncrosslinked, middle of chain) [periplasm] + 0.005448 Two disacharide linked murein units, tetrapeptide corsslinked tetrapeptide (A2pm->D-ala) (middle of chain) [periplasm] + 0.000673 Three disacharide linked murein units (tetrapeptide crosslinked tetrapeptide (A2pm->D-ala) & tetrapeptide corsslinked tetrapeptide (A2pm->D-ala)) (middle of chain) [periplasm] + 0.001787 Nicotinamide adenine dinucleotide [cytosol] + 4.5e-05 Nicotinamide adenine dinucleotide - reduced [cytosol] + 0.000112 Nicotinamide adenine dinucleotide phosphate [cytosol] + 0.000335 Nicotinamide adenine dinucleotide phosphate - reduced [cytosol] + 0.012379 Ammonium [cytosol] + 0.000307 Nickel [cytosol] + 0.012366 Phosphatidylethanolamine (dihexadecanoyl, n-C16:0) [cytosol] + 0.031798 Phosphatidylethanolamine (dihexadecanoyl, n-C16:0) [periplasm] + 0.009618 Phosphatidylethanolamine (dihexadec-9enoyl, n-C16:1) [cytosol] + 0.024732 Phosphatidylethanolamine (dihexadec-9enoyl, n-C16:1) [periplasm] + 0.004957 Phosphatidylethanolamine (dioctadec-11-enoyl, n-C18:1) [cytosol] + 0.012747 Phosphatidylethanolamine (dioctadec-11-enoyl, n-C18:1) [periplasm] + 0.005707 Phosphatidylglycerol (dihexadecanoyl, n-C16:0) [cytosol] + 0.004892 Phosphatidylglycerol (dihexadecanoyl, n-C16:0) [periplasm] + 0.004439 Phosphatidylglycerol (dihexadec-9-enoyl, n-C16:1) [cytosol] + 0.003805 Phosphatidylglycerol (dihexadec-9-enoyl, n-C16:1) [periplasm] + 0.002288 Phosphatidylglycerol (dioctadec-11-enoyl, n-C18:1) [cytosol] + 0.001961 Phosphatidylglycerol (dioctadec-11-enoyl, n-C18:1) [periplasm] + 0.180021 L-Phenylalanine [cytosol] + 0.000223 Protoheme [cytosol] + 0.214798 L-Proline [cytosol] + 0.03327 Putrescine [cytosol] + 0.000223 Pyridoxal 5'-phosphate [cytosol] + 0.000223 Ubiquinol-8 [cytosol] + 0.000223 Riboflavin [cytosol] + 0.209684 L-Serine [cytosol] + 0.000223 Siroheme [cytosol] + 0.004126 Sulfate [cytosol] + 0.006744 Spermidine [cytosol] + 9.8e-05 Succinyl-CoA [cytosol] + 0.000223 5,6,7,8-Tetrahydrofolate [cytosol] + 0.000223 Thiamine diphosphate [cytosol] + 0.246506 L-Threonine [cytosol] + 0.055234 L-Tryptophan [cytosol] + 0.133993 L-Tyrosine [cytosol] + 5.5e-05 Undecaprenyl diphosphate [cytosol] + 0.140101 UTP [cytosol] + 0.411184 L-Valine [cytosol] + 0.000324 Zinc [cytosol] => 53.95 ADP [cytosol] + 53.95 H+ [cytosol] + 53.9459 Phosphate [cytosol] + 0.749831 Diphosphate [cytosol]

Biomass reaction E. coli biomass objective function (iJO1366) - core - with 53.95 GAM estimate: 0.000223 10-Formyltetrahydrofolate [cytosol] + 2.6e-05 [2Fe-2S] iron-sulfur cluster [cytosol] + 0.000223 2-Octaprenyl-6-hydroxyphenol [cytosol] + 0.00026 [4Fe-4S] iron-sulfur cluster [cytosol] + 0.513689 L-Alanine [cytosol] + 0.000223 S-Adenosyl-L-methionine [cytosol] + 0.295792 L-Arginine [cytosol] + 0.241055 L-Asparagine [cytosol] + 0.241055 L-Aspartate [cytosol] + 54.1248 ATP [cytosol] + 0.000122 Bis-molybdopterin guanine dinucleotide [cytosol] + 2e-06 Biotin [cytosol] + 0.005205 Calcium [cytosol] + 0.005205 Chloride [cytosol] + 0.000576 Coenzyme A [cytosol] + 2.5e-05 Co2+ [cytosol] + 0.133508 CTP [cytosol] + 0.000709 Copper [cytosol] + 0.09158 L-Cysteine [cytosol] + 0.026166 DATP [cytosol] + 0.027017 DCTP [cytosol] + 0.027017 DGTP [cytosol] + 0.026166 DTTP [cytosol] + 0.000223 Flavin adenine dinucleotide oxidized [cytosol] + 0.006715 Fe2+ [cytosol] + 0.007808 Iron (Fe3+) [cytosol] + 0.26316 L-Glutamine [cytosol] + 0.26316 L-Glutamate [cytosol] + 0.612638 Glycine [cytosol] + 0.215096 GTP [cytosol] + 48.6015 H2O [cytosol] + 0.094738 L-Histidine [cytosol] + 0.290529 L-Isoleucine [cytosol] + 0.195193 Potassium [cytosol] + 0.019456 KDO(2)-lipid IV(A) [extracellular space] + 0.450531 L-Leucine [cytosol] + 0.343161 L-Lysine [cytosol] + 0.153686 L-Methionine [cytosol] + 0.008675 Magnesium [cytosol] + 0.000223 5,10-Methylenetetrahydrofolate [cytosol] + 0.000691 Manganese [cytosol] + 7e-06 Molybdate [cytosol] + 0.013894 Two disacharide linked murein units, pentapeptide crosslinked tetrapeptide (A2pm->D-ala) (middle of chain) [periplasm] + 0.001831 Nicotinamide adenine dinucleotide [cytosol] + 0.000447 Nicotinamide adenine dinucleotide phosphate [cytosol] + 0.013013 Ammonium [cytosol] + 0.000323 Nickel [cytosol] + 0.017868 Phosphatidylethanolamine (dihexadecanoyl, n-C16:0) [cytosol] + 0.045946 Phosphatidylethanolamine (dihexadecanoyl, n-C16:0) [periplasm] + 0.054154 Phosphatidylethanolamine (dihexadec-9enoyl, n-C16:1) [cytosol] + 0.02106 Phosphatidylethanolamine (dihexadec-9enoyl, n-C16:1) [periplasm] + 0.185265 L-Phenylalanine [cytosol] + 0.000223 Protoheme [cytosol] + 0.221055 L-Proline [cytosol] + 0.000223 Pyridoxal 5'-phosphate [cytosol] + 0.000223 Riboflavin [cytosol] + 0.215792 L-Serine [cytosol] + 0.000223 Siroheme [cytosol] + 0.004338 Sulfate [cytosol] + 0.000223 5,6,7,8-Tetrahydrofolate [cytosol] + 0.000223 Thiamine diphosphate [cytosol] + 0.253687 L-Threonine [cytosol] + 0.056843 L-Tryptophan [cytosol] + 0.137896 L-Tyrosine [cytosol] + 5.5e-05 Undecaprenyl diphosphate [cytosol] + 0.144104 UTP [cytosol] + 0.423162 L-Valine [cytosol] + 0.000341 Zinc [cytosol] => 53.95 ADP [cytosol] + 53.95 H+ [cytosol] + 53.9457 Phosphate [cytosol] + 0.773903 Diphosphate [cytosol]